FliZ regulon
Escherichia coli K-12 MG1655, RegulonDB 14.5

The transcriptional repressor FliZ controls the transcription of genes involved in the regulation of curli expression and the motility system . During the post-exponential growth phase, this regulator is an abundant protein in the genome, with about 21,500 molecules per cell. Transcriptome expression analysis showed a global antagonistic effect between FliZ and σS that resulted in physiological traits, including flagellum-mediated motility and curli fimbria-mediated adhesion . Overexpression of FliZ slightly increased polyP accumulation . Moreover, FliZ interferes with binding within σS-dependent promoters, can also discriminate vegetative promoters, and can recognize alternative σS promoter-like sequences . The C-terminal domain of FliZ contains an α-helix that is similar to helix 3.0 of σS, and this structure promotes DNA binding .

Encoded by: fliZ
Also called: YedH; FliZ
Active forms: FliZ
Regulator type: transcription factor
Targets: 22 genes (0 activated, 22 repressed, 0 both)
Site symmetry: inverted-repeat
Sequences: binding site in capitals, flanks in lower case

Regulated transcription units and genes:
- mlrA (promoter mlrAp, sigma70): mlrA, DNA-binding transcriptional activator MlrA
    repressor, site acctggttcgCAAAACTGCGTCTAAAGTTAAACCGGGACctcgcgagca at -10.0 from the transcription start; confirmed evidence (binding of purified proteins; site mutation; gene expression analysis). PMID 18765794, 22323519
- pdeR (promoter pdeRp, sigma38): pdeR, cyclic di-GMP phosphodiesterase PdeR
    repressor, site tccaggcagaTTTTTTAACTGACTTTCGTTTGAAAACTGGCGTTTTTCCAAAACTGGAttacaaataa at -37.5 from the transcription start; confirmed evidence (binding of purified proteins; site mutation; gene expression analysis). PMID 18765794, 22323519
- gadEF-mdtEF (promoter gadEp2, sigma38): gadE, DNA-binding transcriptional activator GadE; gadF, small regulatory RNA GadF; mdtE, multidrug efflux pump membrane fusion protein MdtE; mdtF, multidrug efflux pump RND permease MdtF
    repressor, site aataatgaaaAGGATGACATATTCGAAACGATAACGGCTAAGGAGCAAGTTATGATTTTTCTCATGACgaaagattct at 9.5 from the transcription start; confirmed evidence (binding of purified proteins; site mutation; gene expression analysis). PMID 22323519
- hdeAB-yhiD (promoter hdeAp, sigma70): hdeA, periplasmic acid stress chaperone HdeA; hdeB, periplasmic acid stress chaperone HdeB; yhiD, inner membrane protein YhiD
    repressor, site atatacagaaAACCAGGTTATAACCTCAGTGTCGAAATTGATTCGTGACGGCTCTTTCACTTTATagttgaggat at 8.0 from the transcription start; strong evidence (binding of purified proteins; gene expression analysis). PMID 22323519
- flhDC (promoter flhDp, sigma70): flhD, DNA-binding transcriptional dual regulator FlhD; flhC, DNA-binding transcriptional dual regulator FlhC
    repressor, site gtacagttgcGTCGATTTAGGAAAAATCTTAGATAAGTGtaaagaccca at 12.0 from the transcription start; strong evidence (binding of purified proteins; gene expression analysis). PMID 22323519
- gadBC (promoter gadBp, sigma70): gadB, glutamate decarboxylase B; gadC, L-glutamate:4-aminobutyrate antiporter
    repressor; strong evidence (binding of purified proteins; gene expression analysis). PMID 18765794, 22323519
- yjbJ: yjbJ, putative stress response protein YjbJ
    repressor; strong evidence (binding of purified proteins; gene expression analysis). PMID 18765794, 22323519
- csgDEFG (promoter csgDp2, sigma70): csgD, DNA-binding transcriptional dual regulator CsgD; csgE, curli assembly component CsgE; csgF, curli assembly component CsgF; csgG, curli secretion channel
    repressor; strong evidence (binding of purified proteins; gene expression analysis). PMID 18765794, 22323519
- csgDEFG (promoter csgDp1, sigma70): csgD, DNA-binding transcriptional dual regulator CsgD; csgE, curli assembly component CsgE; csgF, curli assembly component CsgF; csgG, curli secretion channel
    repressor; strong evidence (binding of purified proteins; gene expression analysis). PMID 18765794, 22323519
- csgBAC (promoter csgBp, sigma70): csgB, curlin, minor subunit; csgA, curlin; csgC, curlin chaperone
    repressor; weak evidence (gene expression analysis). PMID 18765794
- osmY (promoter osmYp, sigma70): osmY, osmotically inducible protein Y
    repressor; strong evidence (binding of purified proteins; gene expression analysis). PMID 18765794, 22323519
- csgDEFG (promoter csgDp, sigma38): csgD, DNA-binding transcriptional dual regulator CsgD; csgE, curli assembly component CsgE; csgF, curli assembly component CsgF; csgG, curli secretion channel
    repressor; strong evidence (binding of purified proteins; gene expression analysis). PMID 18765794, 22323519
- csgBAC (promoter csgBp2, sigma38): csgB, curlin, minor subunit; csgA, curlin; csgC, curlin chaperone
    repressor; weak evidence (gene expression analysis). PMID 18765794
- gadBC (promoter gadBp2, sigma38): gadB, glutamate decarboxylase B; gadC, L-glutamate:4-aminobutyrate antiporter
    repressor; strong evidence (binding of purified proteins; gene expression analysis). PMID 18765794, 22323519
- osmY (promoter osmYp2, sigma38): osmY, osmotically inducible protein Y
    repressor; strong evidence (binding of purified proteins; gene expression analysis). PMID 18765794, 22323519
- hdeAB-yhiD (promoter hdeAp2, sigma38): hdeA, periplasmic acid stress chaperone HdeA; hdeB, periplasmic acid stress chaperone HdeB; yhiD, inner membrane protein YhiD
    repressor, site atatacagaaAACCAGGTTATAACCTCAGTGTCGAAATTGATTCGTGACGGCTCTTTCACTTTATagttgaggat at 8.0 from the transcription start; strong evidence (binding of purified proteins; gene expression analysis). PMID 22323519
- mlrA (promoter mlrAp2, sigma38): mlrA, DNA-binding transcriptional activator MlrA
    repressor, site acctggttcgCAAAACTGCGTCTAAAGTTAAACCGGGACctcgcgagca at -10.0 from the transcription start; confirmed evidence (binding of purified proteins; site mutation; gene expression analysis). PMID 18765794, 22323519
- csgDEFG (promoter csgDp3, sigma38): csgD, DNA-binding transcriptional dual regulator CsgD; csgE, curli assembly component CsgE; csgF, curli assembly component CsgF; csgG, curli secretion channel
    repressor; strong evidence (binding of purified proteins; gene expression analysis). PMID 18765794, 22323519
